RBM10: innate immunity interactions
Curated in InnateDB. Organism: Homo sapiens.

AES interacts with RBM10 (physical association). two hybrid, PMID 25416956
MYSM1 interacts with RBM10 (physical association). pull down, epithelial cell, embryonic kidney cell line, PMID 17707232; affinity chromatography technology, PMID 17707232
PRR5 interacts with RBM10 (physical association). anti tag coimmunoprecipitation, kidney cell line, PMID 17461779
RBM10 interacts with YWHAE (physical association). anti tag coimmunoprecipitation, epithelial cell, embryonic kidney cell line, PMID 20462248; affinity chromatography technology, PMID 20462248